Automatic matches of the figure's words to Homo sapiens gene names (unchecked): CD86, STAT3, CD80

Caption: The mechanisms of macrophage-mediated resistance to chemotherapy.The pathways responsible for the tumor-promoting function of TAMs after chemotherapy and chemoresistance include the increased recruitment of immunosuppressive TAMs, the pro-tumor polarization, the reduced T-cell cytotoxic response, the activation of anti-apoptotic programs in malignant cells. a. TAMs which contribute to tumor resistance to doxorubicin have high expression of CD68, CD206, CD163, PD-L1, but low expression of CD80 and CD86. Moreover, TAMs release immunosuppressive cytokines (IL10 and TGFβ), factors which promote invasion (MMP9, MMP13), pro-angiogenic factor VEGF which cause revascularization. Increased expression of PDL1 in TAMs limits tumor response to chemotherapy by suppression the antitumor functions of cytotoxic T cells resulting in tumor cell survival and proliferation, and chemoresistance. b. TAM-mediated resistance to carboplatin is associated with STAT3 signaling and macrophage-produced IL6 promoting tumor cell growth. TAM exosomes are involved in cisplatin resistance via the activation of the PI3K/AKT signaling pathway in tumor cells. c. Chemoresistance to gemcitabine is mediated by decreasing the activation of caspase-3 and reducing the apoptosis in tumor cells. d. Cathepsin proteases (cathepsin B and S) secreted by TAMs mediate chemoprotection through NF-κβ activation, or indirectly through IL-6 expression and STAT3 activation. There are unknown mechanisms of chemotherapy influence on macrophages.
Paper: Interaction of tumor-associated macrophages and cancer chemotherapy. Irina Larionova, et al. Oncoimmunology. 2019;8(7):1596004. PMC6527283, F2
Pathway figure: Interaction of tumor-associated macrophages and cancer chemotherapy
